DAMPs—driven cardiac inflammatory injury
Damage-associated molecular patterns (DAMPs) in diseases: implications for therapy. Heya Lin, et al. Mol Biomed. 2025 Dec;6(NA). PMC12394712, F8

DAMPs—driven cardiac inflammatory injury. Signaling and regulatory mechanisms of DAMPs in cardiovascular pathological processes: hypoxia, overload and hypertension promote DAMPs in cardiomyocytes. these molecules activate downstream pathways via receptors such as cGAS-STING, NOD, TLRs: MyD88 activates NF-κB, triggering inflammatory responses and recruiting immune cells; TRIF activates IRF. meanwhile. cfDNA activates NLRP3 inflammasome, generating ROS and exacerbating programmed cell death. At the same time, cfDNA activates NLRP3 inflammatory vesicles and generates ROS, promoting programmed cell death and exacerbating myocardial fibrosis. On the right side, DAMPs activated platelets to promote thrombosis and vascular calcification, activated neutrophils to produce reactive oxygen species and induced NETosis, and acted on endothelial cells and mesenchymal stromal cells to participate in angiogenesis and foam cell formation

Automatic matches of the figure's words to Homo sapiens gene names (unchecked): CGAS, NLRP3, MYD88, HMGB1, IRF3
Automatic matches of the figure's words to Mus musculus gene names (unchecked): Cgas, Nlrp3, Myd88, Hmgb1, Irf3
